# XBP1 (X-box binding protein 1)

Organism: Homo sapiens
Source: CollecTRI
Content: signed transcription factor to target gene interactions collected from curated and text-mined resources

Activated targets (12):
- CXCL3 (C-X-C motif chemokine ligand 3): CytReg; PMID 16931790
- NPPB (natriuretic peptide B): ExTRI, SIGNOR, TRRUST; PMID 20170659
- BHLHA15 (basic helix-loop-helix family member a15): ExTRI, NTNU curated; PMID 20816838
- IGF1 (insulin like growth factor 1): GEREDB; PMID 17560942
- ESR1 (estrogen receptor 1): GEREDB, TRRUST; PMID 12954762, 15487507, 15882996
- CCL2 (C-C motif chemokine ligand 2): CytReg, TRRUST; PMID 16931790
- FASN (fatty acid synthase): NTNU curated; PMID 21447637
- HSPA5 (heat shock protein family A (Hsp70) member 5): ExTRI, GEREDB, GOA, TRRUST; PMID 11779464, 12713871, 14718536, 17612505, 18528784, 19237191, 20165829, 20170659
- CXCL8 (C-X-C motif chemokine ligand 8): CytReg, TRRUST; PMID 16931790
- STARD5 (StAR related lipid transfer domain containing 5): ExTRI, NTNU curated; PMID 23053693
- MANF (mesencephalic astrocyte derived neurotrophic factor): ExTRI, NTNU curated; PMID 23864333
- KLRG1 (killer cell lectin like receptor G1): ExTRI, GEREDB; PMID 18832700

Repressed targets (4):
- CLYBL (citramalyl-CoA lyase): ExTRI, NTNU curated; PMID 11340165
- ERP29 (endoplasmic reticulum protein 29): GEREDB, TRRUST; PMID 19265690
- IFNB1 (interferon beta 1): CytReg, ExTRI, GEREDB; PMID 20660350, 26678450
- IL6 (interleukin 6): CytReg, ExTRI, GEREDB, TRRUST; PMID 10375612, 12612580, 16931790

Targets with no sign in the literature, counted as activated by default (41):
- CAT (catalase): ExTRI; PMID 19247368
- CCNA1 (cyclin A1): ExTRI; PMID 20013084
- CD19 (CD19 molecule): ExTRI; PMID 19752183
- DDIT3 (DNA damage inducible transcript 3): ExTRI, NTNU curated, TRRUST; PMID 16757577, 17455323
- DNAJB9 (DnaJ heat shock protein family (Hsp40) member B9): ExTRI; PMID 15882996
- EDEM2 (ER degradation enhancing alpha-mannosidase like protein 2): TRRUST; PMID 15579471
- EGFR (epidermal growth factor receptor): ExTRI; PMID 10363966
- ERN1 (endoplasmic reticulum to nucleus signaling 1): TRRUST; PMID 20513357
- G6PC1 (glucose-6-phosphatase catalytic subunit 1): ExTRI; PMID 23508570
- GAD1 (glutamate decarboxylase 1): TRRUST; PMID 18335162
- HSP90B1 (heat shock protein 90 beta family member 1): ExTRI; PMID 15270080, 17612505
- HSP90B2P (heat shock protein 90 beta family member 2, pseudogene): ExTRI; PMID 3198647
- HSPA1A (heat shock protein family A (Hsp70) member 1A): TRRUST; PMID 17404501
- IL10 (interleukin 10): ExTRI; PMID 12953803
- INS (insulin): ExTRI; PMID 21555585
- JUN (Jun proto-oncogene, AP-1 transcription factor subunit): ExTRI; PMID 17494074
- LARGE1 (LARGE xylosyl- and glucuronyltransferase 1): ExTRI; PMID 15351732
- MCL1 (MCL1 apoptosis regulator, BCL2 family member): ExTRI; PMID 21423203
- NOS2 (nitric oxide synthase 2): ExTRI, GEREDB, TRRUST; PMID 20637858
- PDLIM7 (PDZ and LIM domain 7): ExTRI; PMID 19435892
- POU2AF1 (POU class 2 homeobox associating factor 1): ExTRI, NTNU curated; PMID 17709512
- PRNP (prion protein (Kanno blood group)): TRRUST; PMID 23737521
- PTGER4 (prostaglandin E receptor 4): TRRUST; PMID 23300802
- PTH (parathyroid hormone): ExTRI; PMID 15936220, 23235147
- PTH1R (parathyroid hormone 1 receptor): ExTRI; PMID 23235147
- RANBP1 (RAN binding protein 1): ExTRI; PMID 8845298
- RB1 (RB transcriptional corepressor 1): ExTRI; PMID 8845298
- RBFOX2 (RNA binding fox-1 homolog 2): ExTRI; PMID 25078688
- RUNX2 (RUNX family transcription factor 2): ExTRI, NTNU curated; PMID 21907184
- SDC1 (syndecan 1): ExTRI; PMID 16623766
- SIRT1 (sirtuin 1): ExTRI; PMID 21723843
- SLC30A5 (solute carrier family 30 member 5): ExTRI; PMID 16636052
- SOD2 (superoxide dismutase 2): TRRUST; PMID 17192397
- SYVN1 (synoviolin 1): ExTRI; PMID 17967421
- TNFSF11 (TNF superfamily member 11): ExTRI; PMID 23235147
- UFM1 (ubiquitin fold modifier 1): ExTRI; PMID 23152784
- VEGFA (vascular endothelial growth factor A): ExTRI, GEREDB, NTNU curated, TRRUST; PMID 20221394, 20824063
- WFS1 (wolframin ER transmembrane glycoprotein): ExTRI, TRRUST; PMID 16539657, 16950141
- WNT10B (Wnt family member 10B): ExTRI; PMID 23603388
- XBP1 (X-box binding protein 1): ExTRI; PMID 17110785, 17884689, 21723843, 23510626
- ZHX2 (zinc fingers and homeoboxes 2): TRRUST; PMID 22078940
